# Polycomb group ring fingers
Organism: Homo sapiens
Source: HGNC, mainclass

Members (6):
1. BMI1, PCGF1, PCGF2, PCGF3, PCGF5, PCGF6